MNXR162246: Phospholipase D (16:0/18:3(9Z,12Z,15Z)) (phosphatidylethanolamine)

Reaction: 1-hexadecanoyl-2-9,12,15-octadecatrienoyl-sn-glycerol-3-phosphate (MNXM1093528) + ethanolamine (MNXM218) = Phosphatidylethanolamine(16:0/18:3(9Z,12Z,15Z)) (MNXM1093850) + H2O (WATER)
Not balanced or not checked.

The same reaction in each source database:
- BiGG PLDPE_PALM_ALNA_c (Phospholipase D (16:0/18:3(9Z,12Z,15Z)) (phosphatidylethanolamine)): Ethanolamine + H+ + 1-hexadecanoyl-2-9,12,15-octadecatrienoyl-sn-glycerol-3-phosphate = H2O H2O + Phosphatidylethanolamine(16:0/18:3(9Z,12Z,15Z))
